Organism: Homo sapiens
Source: DIANA-TarBase

Experimentally supported targets (19):
- TMED7 (transmembrane p24 trafficking protein 7)
- CDK12 (cyclin dependent kinase 12)
- SLC25A12 (solute carrier family 25 member 12)
- HPS3 (HPS3 biogenesis of lysosomal organelles complex 2 subunit 1)
- ZBTB25 (zinc finger and BTB domain containing 25)
- TRAK1 (trafficking kinesin protein 1)
- CDS1 (CDP-diacylglycerol synthase 1)
- STK38 (serine/threonine kinase 38)
- EGR1 (early growth response 1)
- HUWE1 (HECT, UBA and WWE domain containing E3 ubiquitin protein ligase 1)
- NPM1 (nucleophosmin 1)
- AKAP13 (A-kinase anchoring protein 13)
- ANGEL1 (angel homolog 1)
- TNRC6B (trinucleotide repeat containing adaptor 6B)
- YIPF4 (Yip1 domain family member 4)
- RER1 (retention in endoplasmic reticulum sorting receptor 1)
- DDX39B (DExD-box helicase 39B)
- FDPS (farnesyl diphosphate synthase)
- SNAP91 (synaptosome associated protein 91)

microRNA: hsa-miR-518f-3p
